mel-17 (WB:WBGene00003202)
GO-CAM causal activity model. Organism: Caenorhabditis elegans.

Annotated activities:
- WBGene00003202 acts causally upstream of or within embryo development ending in birth or egg hatching [PMID 3224814]